INAVA (chromosome 1 open reading frame 106)
Signalling relations curated in SPIKE. Organism: Homo sapiens.

- Interacts with: SFN [PMID 15778465]